Organism: Homo sapiens
Source: TCDB, family

Members (2):
ELOVL1, ELOVL5

Category: Very Long Chain Fatty Acid Elongase (VLCFA-E)